L-tyrosine degradation I

Organism: Arabidopsis thaliana
Source: AraCyc PMN 17

Steps:
1. L-tyrosine + 2-oxoglutarate <=> 3-(4-hydroxyphenyl)pyruvate + L-glutamate (EC 2.6.1.1, 2.6.1.57, 2.6.1.5, 2.6.1.27; TYROSINE-AMINOTRANSFERASE-RXN)
   enzyme: aspartate transaminase, encoded by AT1G80360, AT5G36160, AT4G28420
   enzyme: L-tyrosine:2-oxoglutarate aminotransferase, encoded by TAA1 (AT1G70560); evidence: PMID 18394996, 18394997. Note: The TAA1 protein is involved in the formation of indole-3-pyruvate, a precursor to indole-3-acetate (IAA), a biologically important auxin that acts as a phytohormone in many plant species [PMID 18394996, 18394997, 15749753]. In vitro assays reveal that this pyridoxal 5'-phosphate (PLP)-dependent aminotransferase can act on a number of different L-amino acids, including L-phenylalaine, L-tyrosine, L-leucine, L-alanine, L-methionine, and L-glutamine using either pyruvate or 2-oxoglutarate as a cosubstrate [PMID 18394996]. However, enzymatic assays, in silico docking experiments, and mutant phenotypic analyses all suggest that L-tryptophan is the in vivo substrate for this enzyme [PMID 18394996, 18394997]. TAA1 has a Km of 0.29 mM and a Vmax of 12.9 μM/min when tested with L-tryptophan and pyruvate [PMID 18394996]. It is unclear whether pyruvate or 2-oxoglutarate is the more biologically relevant cosubstrate for this enzyme. The gene encoding this protein was identified in screens for shade avoidance mutants [PMID 18394996] and mutants with a weak ethylene insensitivity [PMID 18394997] suggesting that the auxin synthesized through a TAA1-mediated pathway is particularly important for the responses to specific environmental and hormonal stimuli. In addition, normal developmental processes, such as embryogenesis, that require proper auxin levels, are disrupted when TAA1 and one or more of its closely related family members (i.e. TAR1 and TAR2) are knocked-out in Arabidopsis plants [PMID 18394997]. This enzyme activity appears to be widely distributed in the plant kingdom, based on the ability of enzymatic extracts from 30 different species distributed among 16 families, to catalyze the formation of IPA in a transaminase reaction. Three species of algae also have this activity.
   enzyme: aromatic-amino-acid transaminase, encoded by ACS12 (AT5G51690); evidence: PMID 12968022. Note: When recombinantly expressed in E. coli, this enzyme was shown not to have ACS activity [PMID 12968022].
   enzyme: tyrosine transaminase, encoded by AT5G53970
2. 3-(4-hydroxyphenyl)pyruvate + dioxygen => CO2 + homogentisate (EC 1.13.11.27; 4-HYDROXYPHENYLPYRUVATE-DIOXYGENASE-RXN)
   enzyme: 4-hydroxyphenylpyruvate dioxygenase, encoded by PDS1 (AT1G06570.1)
3. dioxygen + homogentisate => H+ + 4-maleyl-acetoacetate (EC 1.13.11.5; HOMOGENTISATE-12-DIOXYGENASE-RXN)
   enzyme: homogentisate 1,2-dioxygenase, encoded by AT5G54080; evidence: PMID 23743712
4. 4-maleyl-acetoacetate => 4-fumaryl-acetoacetate (EC 5.2.1.2; MALEYLACETOACETATE-ISOMERASE-RXN)
   enzyme: maleylacetoacetate isomerase, encoded by AT2G02390; located in cytosol; evidence: PMID 22980205. Note: This was originally predicted to be a zeta class glutathione transferase [PMID 22980205].
   enzyme: maleylacetoacetate isomerase, encoded by AT2G02380
5. 4-fumaryl-acetoacetate + H2O => fumarate + acetoacetate + H+ (EC 3.7.1.2; FUMARYLACETOACETASE-RXN)
   enzyme: fumarylacetoacetase, encoded by AT1G12050; evidence: PMID 23743712

Genes (11): AT1G80360, AT5G36160, TAA1, ACS12, AT4G28420, TAT7, PDS1, HGO, GSTZ1, GSTZ2, AT1G12050

Identifier: TYRFUMCAT-PWY
Pathway class: L-tyrosine Degradation
References: PMID 15581571, 11567547, 7673153, 8071207, 15157070, 15933030, 11472920, 15803651, 8206994

Summary:
Supporting evidence for this pathway in Arabidopsis thaliana col: Enzyme(s) that catalyzes one or more of the key reactions in this pathway were predicted in Arabidopsis thaliana col. Summary from MetaCyc: This pathway of L-tyrosine degradation has been characterized in mammals, some bacteria, and the fungi Emericella nidulans and Aspergillus fumigatus [PMID 9734339, 7568087, 15262943, 19028908] and reviewed in [PMID 15581571] and [PMID 11567547]. L-Phenylalanine degradation shares this pathway after its initial hydroxylation to L-tyrosine (see MetaCyc pathway L-phenylalanine degradation I (aerobic)). Emericella nidulans also degrades phenylacetate via 2-hydroxyphenylacetate to homogentisate using this pathway [PMID 7673153]. The pathway ends in intermediates of central metabolism, as indicated by the pathway links. Deficiencies of enzymes in this pathway have been associated with several human genetic disorders (as indicated in the comments for the individual enzymes in this pathway). Homogentisate is a central intermediate. In addition to being further catabolized, it can also be a biosynthetic precursor for melanins (in [PMID 8071207]), and is used by higher plants in the biosynthesis of plastoquinone and tocopherols (in [PMID 15157070] and reviewed in [PMID 15581571]) (see MetaCyc pathways plastoquinol-9 biosynthesis I and vitamin E biosynthesis (tocopherols)). This pathway does not occur in Escherichia coli and Salmonella, which cannot utilize L-tyrosine as a carbon and energy source (McFall, E. and Newman E. G. in ). The pathway is also lacking in the yeast Saccharomyces cerevisiae which uses a limited number of carbon sources for growth, but can use most amino acids as sole nitrogen source (in [PMID 15933030]) (see MetaCyc pathways L-phenylalanine degradation II (anaerobic) and L-phenylalanine degradation III). A variation of this pathway has been reported in some Gram positive bacteria that can degrade L-tyrosine via 2,5-dihydroxyphenylacetate (homoprotocatechuate), rather than homogentisate, to pyruvate and succinate [PMID 931949, 20216]. Another variation has been shown in the gram positive bacterium Nocardia sp. 239 which can degrade L-tyrosine to homogentisate via p-hydroxyphenylpyruvate, p-hydroxyphenylacetaldehyde, and p-hydroxyphenylacetate. D- and L-phenylalanine were similarly degraded by this organism via the corresponding non-hydroxylated compounds. There is also evidence that the yeast Yarrowia lipolytica can degrade tyrosine to homogentisate through these intermediates [PMID 11472920]. Among the archaea, however, there is little information regarding aromatic amino acid degradation, even in the well studied hyperthermophile Pyrococcus furiosus (in [PMID 15803651]), although a preliminary pathway has been proposed [PMID 8206994].
